Organism: Acidovorax sp. (strain JS42)

Sub-pathway: lipid IV(A) from (3R)-3-hydroxytetradecanoyl-[acyl-carrier-protein] and UDP-N-acetyl-alpha-D-glucosamine
Step 2 of 6: UDP-3-O-acyl-N-acetylglucosamine deacetylase, gene lpxC (Ajs_3663), UniProt A1WBZ9, EC 3.5.1.108
  a UDP-3-O-[(3R)-3-hydroxyacyl]-N-acetyl-alpha-D-glucosamine + H2O = a UDP-3-O-[(3R)-3-hydroxyacyl]-alpha-D-glucosamine + acetate [RHEA:67816]
  Cofactors: Zn(2+)
  Evidence for the pathway: by sequence model
Step 6 of 6: Tetraacyldisaccharide 4'-kinase, gene lpxK (Ajs_2305), UniProt A1W892, EC 2.7.1.130
  a lipid A disaccharide + ATP = a lipid IVA + ADP + H(+) [RHEA:67840]
  Function: Transfers the gamma-phosphate of ATP to the 4'-position of a tetraacyldisaccharide 1-phosphate intermediate (termed DS-1-P) to form tetraacyldisaccharide 1,4'-bis-phosphate (lipid IVA).
  Evidence for the pathway: by sequence model

Pathway: lipid IV(A) biosynthesis (glycolipid biosynthesis) in Acidovorax sp. (strain JS42).
